MNXR140822: RXN-8196.c

Reaction: canthaxanthin (MNXM3938) = 3,4,3',4'-tetradehydroisozeaxanthin (MNXM722818)
Mass and charge balanced.

The same reaction in each source database:
- MetaCyc RXN-8196: 3,4,3',4'-tetradehydroisozeaxanthin => canthaxanthin
- ModelSEED rxn24679 (RXN-8196.c): 3,4,3',4'-tetradehydroisozeaxanthin = Canthaxanthin
